Reaction: 2 nitric oxide + 3 NADP(+) + 2 L-citrulline + 4 H2O = H(+) + 4 O2 + 3 NADPH + 2 L-arginine
Mass and charge balanced.
Compounds:
- nitric oxide (MNXM1107902; chebi:16480), NO, charge 0, SMILES [N]=O
- NADP(+) (MNXM5; chebi:58349), C21H25N7O17P3, charge -3, SMILES NC(=O)C1=CC=C[N+]([C@@H]2O[C@H](COP(=O)([O-])OP(=O)([O-])OC[C@H]3O[C@@H](N4C=NC5=C4N=CN=C5N)[C@H](OP(=O)([O-])[O-])[C@@H]3O)[C@@H](O)[C@H]2O)=C1
- L-citrulline (MNXM732471; chebi:57743), C6H13N3O3, charge 0, SMILES NC(=O)NCCC[C@H]([NH3+])C(=O)[O-]
- H2O (WATER; mnx:WATER), H2O, charge 0, SMILES [H]O[H]
- H(+) (MNXM1; mnx:PROTON), H, charge 1, SMILES [H+]
- O2 (MNXM735438; chebi:15379), O2, charge 0, SMILES O=O
- NADPH (MNXM738702; chebi:57783), C21H26N7O17P3, charge -4, SMILES NC(=O)C1=CN([C@@H]2O[C@H](COP(=O)([O-])OP(=O)([O-])OC[C@H]3O[C@@H](N4C=NC5=C4N=CN=C5N)[C@H](OP(=O)([O-])[O-])[C@@H]3O)[C@@H](O)[C@H]2O)C=CC1
- L-arginine (MNXM739527; chebi:32682), C6H15N4O2, charge 1, SMILES NC(=[NH2+])NCCC[C@H]([NH3+])C(=O)[O-]

The same reaction in each source database:
- KEGG: 2 L-Arginine + 4 Oxygen + 3 NADPH + 3 H+ <=> 2 Nitric oxide + 2 L-Citrulline + 3 NADP+ + 4 H2O
- MetaCyc: 2 L-arginine + 3 NADPH + H+ + 4 dioxygen => 2 L-citrulline + 2 nitric oxide + 3 NADP+ + 4 H2O
- Rhea: 2 L-arginine + 3 NADPH + 4 O2 + H(+) = 2 L-citrulline + 2 nitric oxide + 3 NADP(+) + 4 H2O
- ModelSEED: 3 NADPH + 4 O2 + 2 L-Arginine + H+ = 4 H2O + 3 NADP + 2 Citrulline + 2 NO

Names: L-arginine,NADPH:oxygen oxidoreductase (nitric-oxide-forming); L-Arginine,NADPH:oxygen oxidoreductase (nitric-oxide-forming); R00557; nitric-oxide synthase (NADPH)
EC numbers: 1.14.13.39 (nitric-oxide synthase (NADPH))
Source identifiers: KEGG R00557, MetaCyc NITRIC-OXIDE-SYNTHASE-RXN, Rhea 19897, ModelSEED rxn14058
MetaNetX MNXR191213
